EC 2.3.1.27: cortisol O-acetyltransferase

Reaction catalysed:
- cortisol + acetyl-CoA = cortisol 21-acetate + CoA
Class: Transferases (EC 2.-.-.-) > Acyltransferases (EC 2.3.-.-) > Transferring groups other than amino-acyl groups (EC 2.3.1.-)
Rhea reactions: cortisol + acetyl-CoA = cortisol 21-acetate + CoA (RHEA:17073)
